Automatic matches of the figure's words to Homo sapiens gene names (unchecked): HK2, GPX3, ALDOA, ALDOC, G6PD, TALDO1, PGAM1, CAT, PKM, LDHB, LDHC, PRDX6, PRDX4, PRDX1, SOD1, CS, ACO2, COX5A, NDUFS8, NDUFB7, SDHB, COX6B1, UQCRC1, NDUFA7, NDUFV2, COX5B

Caption: Pathway diagram of metabolic and antioxidant proteins with high representation in the human retina. Each pie chart represents the relative protein representation in the foveomacular (orange), juxta-macular (blue), and peripheral retina (purple). Proteins are organized by their molecular pathway and respective metabolites. Compounds and mimetic drugs targeting these specific proteins and metabolites (light blue) are listed in the metabolic map (red). HK2 indicates hexokinase-2; ALDOA, aldolase A; ALDOC, aldolase C; PGAM1, phosphoglycerate mutase 1; PGAM4, phosphoglycerate mutase 4; LDHB, lactate dehydrogenase B; LDHC, lactate dehydrogenase C; LDHAL6H, lactate dehydrogenase A-like 6H; PKM, pyruvate kinase; PDHE1, pyruvate dehydrogenase E1 component subunit alpha; TALDO1, transaldolase; GPX3, glutathione peroxidase 3; CAT, catalase; SOD1, superoxide dismutase 1; PRDX1, peroxiredoxin 1; PRDX4, peroxiredoxin 4; PRDX6, peroxiredoxin 6; CS, citrate synthase; ACO2, aconitate hydratase 2; CYTC, cytochrome c; NDUFS8, NADH dehydrogenase [ubiquinone] iron-sulfur protein 8; NDUFB7, NADH dehydrogenase [ubiquinone] 1 beta subcomplex subunit 7; NDUFV2, NADH dehydrogenase [ubiquinone] flavoprotein 2; NDUFA7, NADH dehydrogenase [ubiquinone] 1 alpha subcomplex subunit 7; MT-ND5, NADH-ubiquinone oxidoreductase chain 5; COX5A, cytochrome c oxidase subunit 5A; COX5B, cytochrome c oxidase subunit 5B; COX4I1, cytochrome c oxidase subunit 4 isoform 1; COX6B1, cytochrome c oxidase subunit 6B1; MT-CO2, cytochrome c oxidase subunit 2; UQCRC1, Cytochrome b-c1 complex subunit 1.
Paper: Proteomic analysis of the human retina reveals region-specific susceptibilities to metabolic- and oxidative stress-related diseases. Gabriel Velez, et al. PLoS One. 2018;13(2):e0193250. PMC5821407, F4
Pathway figure: Proteomic analysis of the human retina reveals region-specific susceptibilities to metabolic- and oxidative stress-related diseases
